Mechanistic map depicting the potential role of the HDAC1/LSD1/SESN2 pathway in VC in CRF
HDAC1‐mediated deacetylation of LSD1 regulates vascular calcification by promoting autophagy in chronic renal failure. Jiajun Zhou, et al. J Cell Mol Med. 2020 Aug;24(15):8636-8649. PMC7412400, F7

A mechanistic map depicting the potential role of the HDAC1/LSD1/SESN2 pathway in VC in CRF. HDAC1 regulates the deacetylation of LSD1 promoter region through H3K9ac and then inhibits the expression of LSD1. After the inhibition of LSD1, H3K4me2 binds into the promoter region of SESN2 to promote the expression of SESN2. SESN2 promotes autophagy of VSMCs via mTOR signalling pathway regulation which ultimately alleviated VC in CRF. BUN, blood urea nitrogen; CRF, chronic renal failure; HDAC1, histone deacetylase 1; Runx2, Runt‐related transcription factor 2; SCr, serum creatinine; U‐pro, urine protein; VC, vascular calcification; VPA, valproic acid; VSMCs, vascular smooth muscle cells; α‐SMA, α‐smooth muscle actin

Candidate Homo sapiens genes, from OCR of the figure and alias matching: HDAC11, MTOR, SESN2
Candidate Mus musculus genes, from OCR of the figure and alias matching: Hdac11, Mtor, Sesn2
